Deafness, Sensorineural, And Male Infertility
Organism: Homo sapiens
Source: DisGeNet, disease

Members (2):
- CATSPER2, STRC